Pathway: peptidoglycan recycling
Organism: Burkholderia mallei (strain NCTC 10229)

Class: Cell wall biogenesis

Member: Anhydro-N-acetylmuramic acid kinase, gene anmK (BMA10229_A1121), UniProt A2S587, EC 2.7.1.170
  1,6-anhydro-N-acetyl-beta-muramate + ATP + H2O = N-acetyl-D-muramate 6-phosphate + ADP + H(+) [RHEA:24952]
  Evidence for the pathway: by sequence model
